L-tryptophan biosynthesis in Koribacter versatilis (strain Ellin345)

Class: Amino-acid biosynthesis

Sub-pathway: L-tryptophan from chorismate
Step 2 of 5: Anthranilate phosphoribosyltransferase, gene trpD (Acid345_3885), UniProt Q1IJR5, EC 2.4.2.18
  N-(5-phospho-beta-D-ribosyl)anthranilate + diphosphate = 5-phospho-alpha-D-ribose 1-diphosphate + anthranilate [RHEA:11768]
  Cofactors: Mg(2+)
  Function: Catalyzes the transfer of the phosphoribosyl group of 5-phosphorylribose-1-pyrophosphate (PRPP) to anthranilate to yield N-(5'-phosphoribosyl)-anthranilate (PRA).
  Evidence for the pathway: by sequence model
Step 4 of 5: Indole-3-glycerol phosphate synthase, gene trpC (Acid345_1156), UniProt Q1ISJ1, EC 4.1.1.48
  1-(2-carboxyphenylamino)-1-deoxy-D-ribulose 5-phosphate + H(+) = (1S,2R)-1-C-(indol-3-yl)glycerol 3-phosphate + CO2 + H2O [RHEA:23476]
  Evidence for the pathway: by sequence model
Step 5 of 5: Tryptophan synthase beta chain, gene trpB (Acid345_1158), UniProt Q1ISI9, EC 4.2.1.20
  (1S,2R)-1-C-(indol-3-yl)glycerol 3-phosphate + L-serine = D-glyceraldehyde 3-phosphate + L-tryptophan + H2O [RHEA:10532]
  Cofactors: pyridoxal 5'-phosphate
  Evidence for the pathway: by sequence model
